EC 3.2.1.186: protodioscin 26-O-beta-D-glucosidase (BRENDA)
Reaction: protodioscin + H2O = 26-deglucoprotodioscin + D-glucose
Class: Hydrolases > Glycosylases > Glycosidases, i.e. enzymes that hydrolyse O- and S-glycosyl compounds
Synonyms: aveconasidase, avenacosidase, CSF26G1, F26G, furostanol 26-O-beta-D-glucoside glucohydrolase, furostanol glycoside 26-O-beta-D-glucosidase, torvosidase

Protein:
- Avena sativa, Solanum torvum [Kim 2005, Arthan 2006]
- F26G (Q42707); Hellenia speciosa [Inoue 1996]
- P0DKH4 (i.e. Solanum ficifolium); Solanum torvum [Suthangkornkul 2016]
- P60A (Q38786); Avena sativa [Gus-Mayer 1994a, Gus-Mayer 1994b]

Natural substrates and products:
- the beta-glucosidase (torvosidase) purified from Solanum torvum leaves specifically catalyzes the hydrolysis of two furostanol 26-O-beta-glucosides, torvosides A and H; Solanum torvum [Suthangkornkul 2016]
- the enzyme is involved in the postharvest conversion of furostanol glycosides to spirostanol glycosides in Costus speciosus. Furostanol glycosides are the precursors of spirostane glycosides, containing a glucose unit attached to the C-26 hydroxyl of the aglycone; Hellenia speciosa [Inoue 1996]
- avenacoside + H2O -> 26-deglucoavenacoside + D-glucose (the enzyme is part of the defense system of Arena sativa. Avenacosides are hydrolyzed to 26-desgluco-avenacosides immediately after damage of the plant tissue. Only the desgluco-derivatives exhibit fungicidal activity); Avena sativa [Gus-Mayer 1994a]
- avenacoside A + H2O -> 26-deglucoavenacoside A + D-glucose (the enzyme belongs to a preformed defence system of oat against fungal infection); Avena sativa [Gus-Mayer 1994b]
- avenacoside A + H2O -> 26-deglucoavenacoside A + D-glucose (the enzyme in plastid hydrolyzes avenacosides to C26-degluco-avenacosides to combat against fungal infections); Avena sativa [Kim 2005]
- avenacoside B + H2O -> 26-deglucoavenacoside B + D-glucose (the enzyme belongs to a preformed defence system of oat against fungal infection); Avena sativa [Gus-Mayer 1994b]
- avenacoside B + H2O -> 26-deglucoavenacoside B + D-glucose (the enzyme in plastid hydrolyzes avenacosides to C26-degluco-avenacosides to combat against fungal infections); Avena sativa [Kim 2005]
- torvoside A + H2O -> 26-deglucotorvoside A + D-glucose; Solanum torvum [Suthangkornkul 2016]
- torvoside H + H2O -> 26-deglucotorvoside H + D-glucose; Solanum torvum [Suthangkornkul 2016]

Substrates and products:
- 4-nitrophenyl derivatives serve as substrates, in decreasing order: beta-fucoside, beta-glucoside, beta-galactoside, beta-xyloside. The corresponding 2-nitrophenyl glycosides are less well accepted. No hydrolysis is found with alpha-glycosides and beta-thioglucoside; Avena sativa [Gus-Mayer 1994b]
- no activity amygdalin, cellobiose, gentiobiose, octyl beta-D-glucoside or prunasin; Hellenia speciosa [Inoue 1996]
- no activity with 4-nitrophenyl beta-D-fucoside, 4-nitrophenyl beta-L-fucoside, 4-nitrophenyl beta-D-xyloside, 4-nitrophenyl beta-D-galactoside, 4-nitrophenyl beta-D-N-acetylglucosaminide, 4-nitrophenyl beta-D-mannoside, amygdalin, laminarin, prunasin, glucosinolate (sinigrin), aromatic glucosides (arbutin, salicin), indoxyl-beta-D-glucoside, methyl-beta-D-glucoside, cellobiose, cellotriose, cellotetraose, laminaribiose, laminaritriose, laminaritetraose and gentiobiose; Solanum torvum [Arthan 2006]
- the beta-glucosidase (torvosidase) purified from Solanum torvum leaves specifically catalyzes the hydrolysis of two furostanol 26-O-beta-glucosides, torvosides A and H. No activity with (1,2)-beta-linked glucobiose and (1,3)-beta-linked glucobiose, and with beta-linked oligosaccharides, namely cellobiose, cellotriose, cellotetraose, laminaribiose, laminaritriose, laminaritetraose, and gentiobiose; Solanum torvum [Suthangkornkul 2016]
- 4-methylumbelliferyl beta-D-glucoside + H2O -> 4-methylumbelliferol + D-glucopyranose; Solanum torvum [Arthan 2006, Suthangkornkul 2016]
- 4-nitrophenyl beta-D-glucoside + H2O -> 4-nitrophenol + beta-D-glucose; Avena sativa, Hellenia speciosa, Solanum torvum [Gus-Mayer 1994a, Inoue 1996, Suthangkornkul 2016]
- 4-nitrophenyl beta-D-glucoside + H2O -> 4-nitrophenol + D-glucose; Solanum torvum [Arthan 2006]
- avenacoside A + H2O -> 26-deglucoavenacoside A + D-glucose; Avena sativa [Kim 2005, Gus-Mayer 1994b]
- avenacoside B + H2O -> 26-deglucoavenacoside B + D-glucose; Avena sativa [Kim 2005, Gus-Mayer 1994b]
- dalcochinin 8'-beta-D-glucoside + H2O -> ? (the natural substrate of Thai rosewood beta-glucosidase. 24% of the activity with torvoside A); Solanum torvum [Arthan 2006]
- decyl-beta-D-glucoside + H2O -> decanol + D-glucose (83% activity compared to torvoside A); Solanum torvum [Suthangkornkul 2016]
- hexyl-beta-D-glucoside + H2O -> hexanol + D-glucose (43% activity compared to torvoside A); Solanum torvum [Suthangkornkul 2016]
- octyl-beta-D-glucoside + H2O -> octanol + D-glucose (69% activity compared to torvoside A); Solanum torvum [Suthangkornkul 2016]
- phenyl-beta-D-glucoside + H2O -> phenol + D-glucose (36% activity compared to torvoside A); Solanum torvum [Suthangkornkul 2016]
- protodioscin + H2O -> 26-deglucoprotodioscin + D-glucose; Hellenia speciosa [Inoue 1996]
- protogracillin -> 26-deglucoprotogracillin + D-glucose (the enzyme is highly specific for cleavage of the C26-bound glucose moiety of furostanol glycosides); Hellenia speciosa [Inoue 1996]
- torvoside A + H2O -> 26-deglucotorvoside A + D-glucose (best substrate for native and recombinant enzymes); Solanum torvum [Suthangkornkul 2016]
- torvoside A -> 26-deglucotorvoside A + D-glucose; Solanum torvum [Arthan 2006]
- torvoside H -> 26-deglucotorvoside H + D-glucose; Solanum torvum [Arthan 2006]

Inhibitors (-):
- beta-sitosterol; Hellenia speciosa [Inoue 1996]
- cholesterol; Hellenia speciosa [Inoue 1996]
- conduritol beta-epoxide; Hellenia speciosa [Inoue 1996]
- D-glucono-1,5-lactone (0.25 mM, 50% inhibition); Hellenia speciosa [Inoue 1996]
- D-glucono-1,5-lactone (1 mM, 44% inhibition. 10 mM, 91% inhibition); Solanum torvum [Arthan 2006]
- diosgenin (0.079, 50% inhibition); Hellenia speciosa [Inoue 1996]
- Hg2+ (1 mM, 88% loss of activity); Solanum torvum [Arthan 2006]
- Mg2+ (1 mM, 10% inhibition); Solanum torvum [Arthan 2006]
- Zn2+ (1 mM, 12% inhibition); Solanum torvum [Arthan 2006]

IC50:
- 1.4 mM for beta-sitosterol (pH 5.0, 40°C); Hellenia speciosa [Inoue 1996]
- 2.4 mM for conduritol beta-epoxide (pH 5.0, 40°C); Hellenia speciosa [Inoue 1996]
- 2.8 mM for cholesterol (pH 5.0, 40°C); Hellenia speciosa [Inoue 1996]

KM:
- 0.05 mM for protogracillin (pH 5.0, 40°C); Hellenia speciosa [Inoue 1996]
- 0.063 mM for torvoside A (native enzyme, pH 5.0, 37°C); Solanum torvum [Suthangkornkul 2016]
- 0.063 mM for torvoside A (pH 5.0, 37°C); Solanum torvum [Arthan 2006]
- 0.068 mM for torvoside H (pH 5.0, 37°C); Solanum torvum [Arthan 2006]
- 0.069 mM for torvoside A (recombinant His-tagged enzyme, pH 5.0, 37°C); Solanum torvum [Suthangkornkul 2016]
- 0.66 mM for 4-methylumbelliferyl beta-D-glucoside (recombinant His-tagged enzyme, pH 5.0, 37°C); Solanum torvum [Suthangkornkul 2016]
- 0.78 mM for 4-methylumbelliferyl beta-D-glucoside (native enzyme, pH 5.0, 37°C); Solanum torvum [Suthangkornkul 2016]
- 0.78 mM for 4-methylumbelliferyl beta-D-glucoside (pH 5.0, 37°C); Solanum torvum [Arthan 2006]
- 1.01 mM for 4-nitrophenyl beta-D-glucoside (recombinant His-tagged enzyme, pH 5.0, 37°C); Solanum torvum [Suthangkornkul 2016]
- 1.03 mM for 4-nitrophenyl beta-D-glucoside (native enzyme, pH 5.0, 37°C); Solanum torvum [Suthangkornkul 2016]
- 1.03 mM for 4-nitrophenyl beta-D-glucoside (pH 5.0, 37°C); Solanum torvum [Arthan 2006]

kcat:
- 4.7 s-1 for 4-methylumbelliferyl beta-D-glucoside (recombinant His-tagged enzyme, pH 5.0, 37°C); Solanum torvum [Suthangkornkul 2016]
- 4.9 s-1 for 4-nitrophenyl beta-D-glucoside (recombinant His-tagged enzyme, pH 5.0, 37°C); Solanum torvum [Suthangkornkul 2016]
- 7.3 s-1 for torvoside A (recombinant His-tagged enzyme, pH 5.0, 37°C); Solanum torvum [Suthangkornkul 2016]
- 7.7 s-1 for torvoside H (pH 5.0, 37°C); Solanum torvum [Arthan 2006]
- 8.3 s-1 for 4-methylumbelliferyl beta-D-glucoside (native enzyme, pH 5.0, 37°C); Solanum torvum [Suthangkornkul 2016]
- 8.3 s-1 for 4-methylumbelliferyl beta-D-glucoside (pH 5.0, 37°C); Solanum torvum [Arthan 2006]
- 8.6 s-1 for torvoside A (native enzyme, pH 5.0, 37°C); Solanum torvum [Suthangkornkul 2016]
- 8.6 s-1 for torvoside A (pH 5.0, 37°C); Solanum torvum [Arthan 2006]
- 9.1 s-1 for 4-nitrophenyl beta-D-glucoside (native enzyme, pH 5.0, 37°C); Solanum torvum [Suthangkornkul 2016]
- 9.1 s-1 for 4-nitrophenyl beta-D-glucoside (pH 5.0, 37°C); Solanum torvum [Arthan 2006]

kcat/KM:
- 10.6 mM-1 s-1 for 4-methylumbelliferyl beta-D-glucoside (recombinant His-tagged enzyme, pH 5.0, 37°C); Solanum torvum [Suthangkornkul 2016]
- 10.7 mM-1 s-1 for 4-methylumbelliferyl beta-D-glucoside (pH 5.0, 37°C); Solanum torvum [Arthan 2006]
- 105.8 mM-1 s-1 for torvoside A (recombinant His-tagged enzyme, pH 5.0, 37°C); Solanum torvum [Suthangkornkul 2016]
- 113 mM-1 s-1 for torvoside H (pH 5.0, 37°C); Solanum torvum [Arthan 2006]
- 136.5 mM-1 s-1 for torvoside A (pH 5.0, 37°C); Solanum torvum [Arthan 2006]
- 136.5 mM-1 s-1 for torvoside A (recombinant His-tagged enzyme, pH 5.0, 37°C); Solanum torvum [Suthangkornkul 2016]
- 4.85 mM-1 s-1 for 4-nitrophenyl beta-D-glucoside (recombinant His-tagged enzyme, pH 5.0, 37°C); Solanum torvum [Suthangkornkul 2016]
- 7.12 mM-1 s-1 for 4-methylumbelliferyl beta-D-glucoside (recombinant His-tagged enzyme, pH 5.0, 37°C); Solanum torvum [Suthangkornkul 2016]
- 8.8 mM-1 s-1 for 4-nitrophenyl beta-D-glucoside (pH 5.0, 37°C); Solanum torvum [Arthan 2006]
- 8.8 mM-1 s-1 for 4-nitrophenyl beta-D-glucoside (recombinant His-tagged enzyme, pH 5.0, 37°C); Solanum torvum [Suthangkornkul 2016]

Specific activity:
- 325 µmol/min/mg (pH 5.0, 40°C); Hellenia speciosa [Inoue 1996]
- 6 µmol/min/mg (purified recombinant His-tagged enzyme, substrate torvoside A, pH 5.0, 37°C); Solanum torvum [Suthangkornkul 2016]

Function:
- evolution (torvosidase is classified as a glycosyl hydrolase family GH3 beta-glucosidase, but cannot hydrolyze beta-oligoglucosides, the natural substratesof GH3 enzymes. Its substrates, furostanol glycoside 26-O-beta-glucosides, are reported as natural substrates of some plant GH1 enzymes); Solanum torvum [Suthangkornkul 2016]

Localisation:
- plastid; Avena sativa [Kim 2005, Gus-Mayer 1994b]

Source tissue:
- quantitative real-time PCR expression analysis; Solanum torvum [Suthangkornkul 2016]
- leaf; Avena sativa [Kim 2005]
- leaf (high expression level); Solanum torvum [Suthangkornkul 2016]
- leaf (young leaves); Solanum torvum [Arthan 2006]
- rhizome; Hellenia speciosa [Inoue 1996]
- seed (germinating, high expression level); Solanum torvum [Suthangkornkul 2016]
- seedling (etiolated); Avena sativa [Gus-Mayer 1994a, Gus-Mayer 1994b]

Post-translational modification:
- glycoprotein; Solanum torvum [Arthan 2006]
- glycoprotein (the native enzyme is glycosylated, while the recombinant enzyme is hyperglycosylated, deglycosylation by endoglycosidase H (EndoH) shifting the molecular weight from 140 to 70 kDa); Solanum torvum [Suthangkornkul 2016]

Subunits:
- the enzyme has a quaternary protein structure of a three-dimensionally radiated assembly of long fibrillae. It is assembled by linear stacking of hollow trimeric units and the resulting fibril has a long central tunnel connecting to the outer medium via regularly distributed side fenestrations. The enzyme active sites are located within the central tunnel. This unique multimer assembly increases enzyme affinity to avenacosides, in vivo substrates, and may function to discriminate avenacosides from many other kinds of beta-glucoside in oat. The fibrillar multimer of oat beta-glucosidase is a novel quaternary protein structure for enzyme supramolecular assembly that may have a functional role in the regulation of enzyme affinity; Avena sativa [Kim 2005]
- dimer (1 * 54000 + 1 * 58000, SDS-PAGE); Hellenia speciosa [Inoue 1996]
- monomer (1 * 66573, sequence calculation, 1 * 80700, native enzyme, SDS-PAGE, 1 * 140000, glycosylated recombinant His-tagged enzyme, SDS-PAGE, 1 * 70000, deglycosylated recombinant His-tagged enzyme, SDS-PAGE); Solanum torvum [Suthangkornkul 2016]
- monomer (1 * 80700, SDS-PAGE); Solanum torvum [Arthan 2006]
- multimer (x * 60000, the enzyme is highly aggregated. It consists of 300-350 kDa aggregates and multimers thereof); Avena sativa [Gus-Mayer 1994b]

Molecular weight:
- 110000 Da (gel filtration); Hellenia speciosa [Inoue 1996]
- 169500 Da (glycosylated recombinant His-tagged enzyme, gel filtration); Solanum torvum [Suthangkornkul 2016]
- 54000 Da (1 * 54000 + 1 * 58000, SDS-PAGE); Hellenia speciosa [Inoue 1996]
- 58000 Da (1 * 54000 + 1 * 58000, SDS-PAGE); Hellenia speciosa [Inoue 1996]
- 60000 Da (x * 60000, the enzyme is highly aggregated. It consists of 300-350 kDa aggregates and multimers thereof); Avena sativa [Gus-Mayer 1994b]
- 80700 Da (1 * 80700, SDS-PAGE); Solanum torvum [Arthan 2006]
- 87000 Da (gel filtration); Solanum torvum [Arthan 2006]
- 87000 Da (native enzyme, gel filtration); Solanum torvum [Suthangkornkul 2016]

pH optimum:
- 4.5-5 (recombinant His-tagged enzyme); Solanum torvum [Suthangkornkul 2016]
- 5 (assay at); Hellenia speciosa [Inoue 1996]
- 5 (native enzyme); Solanum torvum [Suthangkornkul 2016]
- 5 (reaction with p-nitrophenyl beta-D-glucoside or torvoside H); Solanum torvum [Arthan 2006]
- 5-5.5 (substrate: protogracillin); Hellenia speciosa [Inoue 1996]

Temperature optimum:
- 37 °C (assay at); Solanum torvum [Arthan 2006, Suthangkornkul 2016]
- 40 °C (assay at); Hellenia speciosa [Inoue 1996]

pI:
- 8.07 (sequence calculation); Solanum torvum [Suthangkornkul 2016]
- 8.8 (isoelectric focusing); Solanum torvum [Arthan 2006]

Stability:
- the enzyme is highly aggregated. It consists of 300-350 kDa aggregates and multimers thereof. Dissociation by freezing and thawing leads to complete loss of enzyme activity; Avena sativa [Gus-Mayer 1994b]

Storage:
- 4°C, 20 mM potassium phosphate buffer, pH 7.0, stable for 3 weeks; Hellenia speciosa [Inoue 1996]

Cloning:
- gene bgl3, DNA and amino acid sequence determiantion and analysis, sequence comparisons, quantitative real-time PCR expression analysis, recombinant expression of His-tagged enzyme in Pichia pastoris with post-translational glycosylation; Solanum torvum [Suthangkornkul 2016]

Purification:
- recombinant His-tagged enzyme 323fold from Pichia pastoris by nickel affinity chromatography; Solanum torvum [Suthangkornkul 2016]

Names used:
- aveconasidase; Avena sativa [Kim 2005]
- avenacosidase; Avena sativa [Gus-Mayer 1994a, Gus-Mayer 1994b]
- F26G; Hellenia speciosa [Inoue 1996]
- furostanol 26-O-beta-D-glucoside glucohydrolase; Hellenia speciosa [Inoue 1996]
- furostanol glycoside 26-O-beta-D-glucosidase; Hellenia speciosa [Inoue 1996]
- S. torvum beta-glucosidase; Solanum torvum [Suthangkornkul 2016]
- SBgl3; Solanum torvum [Suthangkornkul 2016]
- Solanum torvum GH3 beta-glucosidase; Solanum torvum [Suthangkornkul 2016]
- torvosidase; Solanum torvum [Arthan 2006, Suthangkornkul 2016]

References:
[Kim 2005] Kim, S.Y.; Kim, Y.W.; Hegerl, R.; Cyrklaff, M.; Kim, I.S. Novel type of enzyme multimerization enhances substrate affinity of oat beta-glucosidase (2005), J. Struct. Biol., 150, 1-10.
[Gus-Mayer 1994a] Gus-Mayer, S.; Brunner, H.; Schneider-Poetsch, H.A.; Lottspeich, F.; Eckerskorn, C.; Grimm, R.; Rüdiger, W. The amino acid sequence previously attributed to a protein kinase or a TCP1-related molecular chaperone and co-purified with phytochrome is a beta-glucosidase (1994), FEBS Lett., 347, 51-54.
[Inoue 1996] Inoue, K.; Ebizuka, Y. Purification and characterization of furostanol glycoside 26-O-beta-glucosidase from Costus speciosus rhizomes (1996), FEBS Lett., 378, 157-160.
[Arthan 2006] Arthan, D.; Kittakoop, P.; Esen, A.; Svasti, J. Furostanol glycoside 26-O-beta-glucosidase from the leaves of Solanum torvum (2006), Phytochemistry, 67, 27-33.
[Gus-Mayer 1994b] Gus-Mayer, S.; Brunner, H.; Schneider-Poetsch, H.A. Rüdiger, W.: Avenacosidase from oat: purification, sequence analysis and biochemical characterization of a new member of the BGA family of beta-glucosidases (1994), Plant Mol. Biol., 26, 909-921.
[Suthangkornkul 2016] Suthangkornkul, R.; Sriworanun, P.; Nakai, H.; Okuyama, M.; Svasti, J.; Kimura, A.; Senapin, S.; Arthan, D. A Solanum torvum GH3 beta-glucosidase expressed in Pichia pastoris catalyzes the hydrolysis of furostanol glycoside (2016), Phytochemistry, 127, 4-11 .